GRB2 (Homo sapiens): relations recorded in Comparative Toxicogenomics Database
Pathway Commons computed the links between genes from records about chemicals. Many just mean that two genes share a chemical or a treatment in the cited papers.

GRB2 has its expression controlled by ESR1 [PMID 30615907]; IGF1R [PMID 23094148].
GRB2 has its state changed by AQP7 [PMID 11972053, 14674888]; AQP9 [PMID 11972053, 14674888, 19341753]; AS3MT [PMID 14674888, 28537708]; CTSL [PMID 14674888, 23968587]; EGF [PMID 1374684, 1381348, 2466336, 2833705, 7543144, 7624799 and 136 more]; GSTO1 [PMID 14674888, 16930657]; OGA; PNP [PMID 12928150, 14674888, 19248796]; SLCO1B1 [PMID 14674888, 16479312].
GRB2 is affected by (+)-Tetrandrine [PMID 30549224]; 17beta-estradiol [PMID 23094148]; 4,4'-sulfonyldiphenol [PMID 34186270]; 4-hydroxyphenyl retinamide [PMID 15059897]; Aflatoxin B2 alpha [PMID 30157460]; Arsenic Trioxide [PMID 20458559, 25419056]; DDT [PMID 9070211]; Diallyl sulfide [PMID 21695758]; Glyphosate [PMID 31295307]; N(alpha)-methyl-L-tryptophan [PMID 31054353]; Nonidet P-40 [PMID 26552463]; Resveratrol [PMID 12002526, 21467134]; aflatoxin B1 [PMID 30157460]; all-trans-retinoic acid [PMID 33167477]; allyl isothiocyanate [PMID 37318315]; arsenic acid [PMID 14674888]; arsenite(3-) [PMID 14674888]; benzo[a]pyrene [PMID 30157460]; benzo[e]pyrene [PMID 30157460]; bisdemethoxycurcumin [PMID 35735092]; bisphenol A [PMID 30615907, 34186270]; bufalin [PMID 23949904]; cadmium atom [PMID 14499349]; cadmium dichloride [PMID 33129824]; calcitriol [PMID 15951637].
GRB2 is affected by cannabidiol [PMID 30096889, 32992648]; chrysin [PMID 30578657]; cobalt dichloride [PMID 19376846]; copper(II) sulfate [PMID 19549813]; crocidolite asbestos [PMID 17331233]; curcumin [PMID 26409325]; cypermethrin [PMID 27704156]; dexamethasone [PMID 10807665]; diallyl disulfide [PMID 21695758]; dioxygen [PMID 32992648]; disodium selenite [PMID 16705456, 18175754]; enzyme inhibitor [PMID 23301498]; gallic acid [PMID 22387266]; genistein [PMID 16705744, 20884965]; hydrogen peroxide [PMID 21179406]; hydroquinone [PMID 20021034]; ivermectin [PMID 32959892]; methapyrilene [PMID 30157460]; mifepristone [PMID 10807665]; nickel atom [PMID 24768652, 25583101]; ouabain [PMID 28795476]; ozone [PMID 32992648, 35430440]; quercetin [PMID 23645742, 27514524]; sodium arsenite [PMID 12016162, 30528433, 34032870]; sorafenib [PMID 26409325].
GRB2 is affected by tert-butyl hydroperoxide [PMID 15336504]; uranium atom [PMID 15672453]; valproic acid [PMID 23179753].
GRB2 is in a complex with EGFR [PMID 15782196]; SHC1 [PMID 7556090, 8112292, 9716598, 11377828, 16621671]; SOS1 [PMID 8112292, 9489702, 9716598, 11071869, 11377828, 11777939 and 6 more].